IL-1_signaling(through_IKK-NFkB_cascade)(canonical) ( IL-1 signaling pathway (through NF-kappaB) )
Source: INOH, through Pathway Commons. Organism: Homo sapiens.
Genes (13): IL1A, IL1B, IL1R1, IL1RAP, IRAK1, IRAK4, MAP3K7, MYD88, TAB1, TAB2, TLR4, TOLLIP, TRAF6
The pairs below are inferred automatically from reactions and complexes. Any citations are for those, not for the pair itself. Where INOH names a whole class, such as kinases, every member is listed, tested or not.

Relations between its molecules:
IRAK4 changes the state of IRAK1 [PMID 8599092, 10217414, 11923871, 11960013, 12217523, 12297423 and 11 more].
IRAK4 controls phosphorylation of IRAK1 [PMID 11960013, 12217523, 12620219, 12721283, 12893815, 14625308 and 5 more].
Found in complexes with one another: IL1A, IL1R1, IL1RAP, IRAK1, IRAK4, MYD88, TOLLIP, TRAF6 [PMID 10465784, 12217523, 12496252, 12620219, 12893815, 15561601].
Found in complexes with one another: IL1B, IL1R1, IL1RAP, IRAK1, IRAK4, MYD88, TOLLIP, TRAF6 [PMID 12620219, 15561601].
Found in complexes with one another: IRAK1, MAP3K7, TAB1, TAB2, TRAF6 [PMID 11460167, 12242293, 12620219, 14687659, 14743216, 15125833 and 4 more].
Found in complexes with one another: IRAK1, TLR4, TOLLIP [PMID 12217523].